Dcaf8 mouse PMID:33855678
Organism: Mus musculus
Type: Gene Ontology causal activity model
Gene products: Dcaf8

Activities:
1. activity of Dcaf8 [mutant phenotype: PMID 33855678]
   is causally upstream of or within sperm motility [mutant phenotype: PMID 33855678]

2. activity of Dcaf8 [mutant phenotype: PMID 33855678]
   is causally upstream of or within single fertilization [mutant phenotype: PMID 33855678]

3. activity of Dcaf8 [mutant phenotype: PMID 33855678]
   is causally upstream of or within spermatogenesis [mutant phenotype: PMID 33855678]